KRT85: pathway-derived functional interactions
Reactome functional interaction network. Organism: Homo sapiens.

- KRT85 is functionally linked, without direction, to [same complex, shared input] KRT10, KRT12, KRT13, KRT14, KRT15, KRT16, KRT17, KRT18, KRT19, KRT20, KRT23, KRT24, KRT25, KRT26, KRT27, KRT28, KRT31, KRT32, KRT33A, KRT33B, KRT34, KRT35, KRT36, KRT37, KRT38, KRT39, KRT40, KRT9.